H2BC17 (Homo sapiens): relations recorded in Comparative Toxicogenomics Database
Pathway Commons computed the links between genes from records about chemicals. Many just mean that two genes share a chemical or a treatment in the cited papers.

H2BC17 has its state changed by OGA.
H2BC17 is affected by 17beta-estradiol [PMID 22574217]; Licochalcone B [PMID 33647349]; N(alpha)-methyl-L-tryptophan [PMID 31054353]; N-Nitrosopyrrolidine [PMID 32234424]; Resveratrol [PMID 23557933]; S-(1,2-dichlorovinyl)-L-cysteine [PMID 35811015]; aristolochic acid A [PMID 33212167]; benzo[a]pyrene [PMID 20064835, 33044785]; berberine [PMID 27311644]; caffeine [PMID 35688186]; calcitriol [PMID 21592394]; copper(II) sulfate [PMID 19549813]; coumarin [PMID 35688186]; decabromodiphenyl ether [PMID 24834073]; dimethyl sulfoxide [PMID 24834073]; dioxygen [PMID 26516004]; doxorubicin [PMID 29803840, 30031762]; enzyme inhibitor [PMID 23301498]; iron dichloride [PMID 35984750]; lipopolysaccharide [PMID 35811015]; menadione [PMID 20044591]; paracetamol [PMID 29067470]; silicon dioxide [PMID 23806026]; sunitinib [PMID 31533062]; testosterone [PMID 21592394].
H2BC17 is affected by valproic acid [PMID 29154799].